RHEA:55020: 5-amino-6-(5-phospho-D-ribosylamino)uracil + H2O = 5,6-diaminouracil + D-ribose 5-phosphate

Left side:
- 5-amino-6-(5-phospho-D-ribosylamino)uracil [5-amino-6-(5-phospho-D-ribosylamino)uracil(2−)]: CHEBI:58453; formula C9H13N4O9P, charge -2; SMILES Nc1c(N[C@@H]2O[C@H](COP(=O)([O-])[O-])[C@@H](O)[C@H]2O)[nH]c(=O)[nH]c1=O
- H2O [water]: CHEBI:15377; formula H2O, charge 0; SMILES O
Right side:
- 5,6-diaminouracil: CHEBI:46252; formula C4H6N4O2, charge 0; SMILES Nc1[nH]c(=O)[nH]c(=O)c1N
- D-ribose 5-phosphate [D-ribofuranose 5-phosphate(2−)]: CHEBI:78346; formula C5H9O8P, charge -2; SMILES O=P([O-])([O-])OC[C@H]1OC(O)[C@H](O)[C@@H]1O
Reaction SMILES (left to right): NC1=C(N[C@@H]2O[C@H](COP(=O)([O-])[O-])[C@@H](O)[C@H]2O)NC(=O)NC1=O.[H]O[H]>>NC1=C(N)C(=O)NC(=O)N1.O=P([O-])([O-])OC[C@H]1OC(O)[C@H](O)[C@@H]1O
Status: approved, chemically balanced.

Enzymes curated in Swiss-Prot (10 proteins, 10 organisms):
- Arabidopsis thaliana (Mouse-ear cress): PYRR, Riboflavin biosynthesis protein PYRR, chloroplastic (Q9STY4; experimental; PMID:25431972)
- Escherichia coli (strain K12): ybiA, N-glycosidase YbiA (P30176; experimental; PMID:25431972)
- Nostoc punctiforme (strain ATCC 29133 / PCC 73102): Npun_R5314, N-glycosidase Npun_R5314 (B2J4E5; experimental; PMID:25431972)
- Vibrio vulnificus (strain YJ016): VVA0006, Riboflavin biosynthesis protein VVA0006 (Q7MGG3; experimental; PMID:25431972)
- Zea mays (Maize): PYRR, Riboflavin biosynthesis protein PYRR, chloroplastic (K7WIZ6; experimental; PMID:25431972)
- Acanthamoeba polyphaga mimivirus (APMV): MIMI_R617, N-glycosidase R617 (Q5UR67; by similarity)
- Shigella boydii serotype 4 (strain Sb227): ybiA, N-glycosidase YbiA (Q323Z6; by similarity)
- Shigella flexneri: ybiA, N-glycosidase YbiA (Q83LU8; by similarity)
- Shigella flexneri serotype 5b (strain 8401): ybiA, N-glycosidase YbiA (Q0T6G3; by similarity)
- Shigella sonnei (strain Ss046): ybiA, N-glycosidase YbiA (Q3Z3Y7; by similarity)

Literature: PMID:25431972
